RHEA:41299: N-(9Z-octadecenoyl)-sphing-4-enine + H2O = sphing-4-enine + (9Z)-octadecenoate

Left side:
- N-(9Z-octadecenoyl)-sphing-4-enine [N-oleoylsphingosine]: CHEBI:77996; formula C36H69NO3, charge 0; SMILES CCCCCCCC/C=C\CCCCCCCC(=O)N[C@@H](CO)[C@H](O)/C=C/CCCCCCCCCCCCC
- H2O [water]: CHEBI:15377; formula H2O, charge 0; SMILES O
Right side:
- sphing-4-enine [sphingosine(1+)]: CHEBI:57756; formula C18H38NO2, charge 1; SMILES CCCCCCCCCCCCC/C=C/[C@@H](O)[C@@H]([NH3+])CO
- (9Z)-octadecenoate [oleate]: CHEBI:30823; formula C18H33O2, charge -1; SMILES CCCCCCCC/C=C\CCCCCCCC(=O)[O-]
Reaction SMILES (left to right): CCCCCCCC/C=C\CCCCCCCC(=O)N[C@@H](CO)[C@H](O)/C=C/CCCCCCCCCCCCC.[H]O[H]>>CCCCCCCCCCCCC/C=C/[C@@H](O)[C@@H]([NH3+])CO.CCCCCCCC/C=C\CCCCCCCC(=O)[O-]
Status: approved, chemically balanced.
Gene Ontology function: GO:0017040 N-acylsphingosine amidohydrolase activity
Specific form of: an N-acylsphing-4-enine + H2O = sphing-4-enine + a fatty acid (RHEA:20856)

Enzymes curated in Swiss-Prot (19 proteins, 10 organisms):
- Homo sapiens (Human): ASAH1, Acid ceramidase (Q13510; physiological direction left-to-right; experimental; PMID:7744740); ACER2, Alkaline ceramidase 2 (Q5QJU3; physiological direction left-to-right; experimental; PMID:20089856); ACER1, Alkaline ceramidase 1 (Q8TDN7; physiological direction left-to-right; experimental; PMID:20628055); ASAH2, Neutral ceramidase (Q9NR71; physiological direction left-to-right and right-to-left; experimental; PMID:15946935); ACER3, Alkaline ceramidase 3 (Q9NUN7; physiological direction left-to-right; experimental; PMID:20068046, PMID:26792856)
- Mus musculus (Mouse): Acer1, Alkaline ceramidase 1 (Q8R4X1; physiological direction left-to-right; experimental; PMID:29056331); Acer2, Alkaline ceramidase 2 (Q8VD53; physiological direction left-to-right; by similarity); Acer3, Alkaline ceramidase 3 (Q9D099; physiological direction left-to-right; experimental; PMID:26474409); Asah2, Neutral ceramidase (Q9JHE3; physiological direction left-to-right and right-to-left; by similarity); Asah1, Acid ceramidase (Q9WV54; physiological direction left-to-right; experimental; PMID:9653654)
- Mycobacterium tuberculosis (strain ATCC 25618 / H37Rv): Rv0669c, Neutral ceramidase (O06769; experimental; PMID:20139604)
- Rattus norvegicus (Rat): Asah1, Acid ceramidase (Q6P7S1; physiological direction left-to-right; by similarity); Asah2, Neutral ceramidase (Q91XT9; physiological direction left-to-right and right-to-left; experimental; PMID:11278489)
- Balaenoptera acutorostrata scammoni (North Pacific minke whale) (Balaenoptera davidsoni): ASAH1, Acid ceramidase (A0A383ZFX3; physiological direction left-to-right; by similarity)
- Bos taurus (Bovine): ASAH1, Acid ceramidase (Q17QB3; physiological direction left-to-right; by similarity)
- Danio rerio (Zebrafish) (Brachydanio rerio): acer1, Alkaline ceramidase 1 (Q568I2; physiological direction left-to-right; by similarity)
- Heterocephalus glaber (Naked mole rat): ASAH1, Acid ceramidase (A0A0P6JG37; by similarity)
- Macaca fascicularis (Crab-eating macaque) (Cynomolgus monkey): ASAH1, Acid ceramidase (Q60HH4; physiological direction left-to-right; by similarity)
- Pan troglodytes (Chimpanzee): ASAH1, Acid ceramidase (A5A6P2; physiological direction left-to-right; by similarity)

Literature: PMID:7744740, PMID:20089856, PMID:11278489, PMID:20139604, PMID:20068046
